# SPT4 regulon

Organism: Saccharomyces cerevisiae S288c
Source: YEASTRACT+
Targets: 1428 genes: 0 with DNA binding evidence, 1428 with expression evidence, 0 with both
Sign: positive means that the factor raises the gene's expression

Microarray analysis - WT vs TF Deletion (indirect evidence; Reimand 2010, PMID 20385592). Strain BY4741; S288C; R1158. Condition: Standard YPD conditions Dataset ewxtracted from The Longhorn Array Database (LAD). Transcription factor gene deletion. Genes negatively regulated (689):
YBR090C, TIM12, PHO5, YBR096W, SND3, CMD1, CKS1, YBR137W, YSY6, UMP1, MBA1, PCH2, RPL21A, AIM4, ERV15, OM14, DUT1, SRB6, TRS20, RIB5, SHG1, MIC12, MRPL37, MRPL27, HMLALPHA2,
FYV5, GRX1, MXR2, STP22, CWH36, MRPL32, YCP4, PMP1, RIM1, RPS14A, MATALPHA2, IMG1, TAH1, IMG2, SSK22, ERS1, AHC2, YCR090C, HMRA2, YCR097W-A, ADH7, YDL241W, OST4, RPL35A, RPL41A,
ARF2, RPL35B, RPL41B, STF1, RPP1B, HNT1, YFH1, PMT5, RPS16B, RPP1A, RPL31A, YET3, COX9, RPS29B, NPC2, MRP10, YDL012C, ATP16, PST2, EMC10, RPS13, PET100, SSS1, YDR095C, TVP15,
MRX14, ECM18, YDR133C, CCW22, RUB1, YDR154C, YDR157W, TAF10, SDH4, YDR209C, CPP2, PMP3, PHM6, SRB7, TIM11, CNL1, SEM1, FRQ1, LSM6, RPP2B, STE14, YDR417C, RPL12B, RPS17B, RPS18A,
GUK1, TFB3, MFA1, MRPL28, MZM1, SMT3, GRX2, SNA2, SOM1, UTR4, HYP2, VMA3, SNU13, PMP2, GCN4, NTF2, SBH2, CHO1, CHZ1, EDC2, ERG28, ISD11, RSM18, RPL34A, HMF1,
TDA2, VTC1, SER3, PUP3, RPL23B, COM2, RPS26B, YER137C, YER188W, YFL040W, YPT1, SMX2, HSP12, WWM1, LOC1, YPI1, RRT5, RPL29, YFR035C, BNA6, KGD4, ZRT1, ANK1, EMC4, YGL230C,
MTC3, BOL2, YGL214W, EMP24, COX13, RPS26A, YGL188C, YGL138C, SOH1, MLC1, RPL28, YGL102C, MMS2, MPC1, ERV14, AGA2, RPL24A, RPL30, UGA1, VMA7, RPS25A, POP6, RPL26B, YGR035C, ACB1,
ERG25, PAC10, RPL11B, CLD1, FHN1, GPC1, TIM13, YGR182C, QCR9, TRX2, SOL4, RPL14B, QCR10, TIM10, RPL27A, RPS27B, YHR022C, CUP1-1, CUP1-2, CPR2, NOP10, GEP4, SPL2, YHR140W, RPL42B,
RPC10, MRPL6, YHR180W, SVP26, NIT1, AIM20, COA1, ESL1, RPL40A, TPM2, RPL16A, POR2, COX5B, AIM19, RPS24B, ARC15, RPL34B, MMF1, DFG10, CBR1, APQ12, EMC5, SNL1, TIR3, EST3,
URM1, SEC11, IRC24, HYR1, SOP4, RPS22A, BUD19, GON7, RPL17B, QCR8, YJL152W, SNA3, TIM17, RPS21B, ALB1, YJL118W, MRPL49, SYS1, COX16, PRE3, YJR018W, LSM8, YJR023C, BNA1, PET191,
VPS55, CYC1, RPA12, HAM1, TMH11, STE18, RPL43B, VPS25, SOD1, PXP2, ILM1, TIM8, YRA2, CBT1, EMC3, ADD66, EAP1, YKT6, ACP1, CNB1, MTR2, LOT5, RPL17A, YKL177W, NNK1,
MRPL38, YKL169C, MRP49, ELF1, RPS27A, SRP102, YKL153W, GPM1, NNR2, RPC25, MRP8, SDH3, MRPL31, CMC1, SHE2, PMU1, SRP21, OAC1, VPH2, SBA1, KTI12, UTP11, CWP2, CWP1, CYT2,
HOT13, PSG1, YKL076C, AAN1, YKL069W, YNK1, YKL066W, YET1, YKL063C, BLI1, TOA2, TMA19, MDM35, YKL053W, ASK1, CSE4, VPS24, NFU1, YKL033W-A, GPX1, RAM2, SWD2, ATP7, ARC19, CCE1,
MRT4, LAC1, CAP1, SFT1, RPL14A, BYE1, MRP17, DID4, MET14, MRPL13, MEH1, YKR012C, YPT52, VPS51, RPC37, GMH1, SPC34, SHB17, YKR047W, FMP46, YSR3, RPS21A, KTR2, PAM17, BET3,
AIM29, MTD1, RPF2, MRPL20, TVP38, RPL40B, SKG1, UBI4, RRT7, POM33, EMC6, COX17, PAM18, TEN1, SNF7, YLR036C, COX12, TRX1, EMA19, OSW2, RPL22A, BUD28, PER33, SND2, SPC3,
FYV7, LAM6, EMP46, LCL2, AHP1, CCW12, YLR140W, PUT1, RMP1, SMD3, RNH203, RPS31, APS1, YLR171W, TFS1, YLR184W, RPL37A, UPS1, YKE2, COQ9, QRI5, COA4, CDC42, YLR230W, SYM1,
TMA7, RPS28B, RSO55, RPS30A, YLR294C, ATP14, UBC12, RPL38, RPS25B, SPO77, RPL26A, ORM2, ATG33, GRX8, RPS22B, ARC18, PSY3, RPS29A, CCW14, COX8, RPL31B, YLR415C, DIF1, LSM3, YLR456W,
COX14, YML122C, YML108W, CUE4, GIM5, YML089C, AIM33, YML084W, YML083C, ATP18, CFF1, CPR3, BET5, RPL6A, HUG1, SML1, SPC2, SUR7, CGI121, TSA1, RPS17A, MRPL39, MIX17, AIM34, UBC7,
MSS1, RCH1, IMP2, YET2, TVP18, IRC21, SDD2, SNZ1, SRT1, SPG4, MED11, SPC24, PKR1, JLP2, IMP1, YIM2, SPG5, MRPL24, YMR193C-A, RPL36A, ICY1, ERG2, FSH2, MRPL44, RPS10B,
COA6, YMR245W, MLO1, COX7, SAP30, CUE1, MRPL33, GOT1, YMR294W-A, LIP1, SNZ2, THI12, ZIM17, BXI1, RPS19B, RPL18B, ATX1, SUI1, MRX7, YNL208W, NNR1, SLZ1, YNL195C, YNL184C, RPL42A,
YGP1, YNL150W, PGA2, LSM7, YNL146W, EAF7, FPR1, YNL134C, CPT1, CYB5, TPM1, TOM7, YNL058C, YNL057W, OCA2, POR1, COX5A, YNL046W, YIP3, YNL043C, HHT2, HHF2, SWM2, CSE2, MRPL50,
MPP6, HUB1, MRPS12, RSM19, TRM112, MSO1, YNR066C, YOL160W, CSS3, PSF3, HRT1, VPS68, RPL25, RPS19A, RPL18A, YOL118C, PTH4, ZEO1, INO4, IZH4, YOL085C, ATP19, SDH5, RPS15, RPP2A,
MIM1, HTZ1, RPB11, YSP3, YOR008C-A, TIR4, ERP4, YOR019W, HSP10, YOR024W, TOM6, BUD21, YOR082C, BAG7, RPS28A, RPS30B, IES4, HIS3, YOR203W, RPB10, AIM41, ODC2, RPB8, RPL33B, IRC13,
SRL1, YOR248W, TMA16, CDC31, HNT3, RBL2, CAF20, YOR277C, RDL1, RDL2, RPS10A, RPL20B, YOR318C, SNC2, VMA4, SNX3, RPS12, YOR387C, YOR392W, ATP15, YAH1, YPL251W, ATG41, RPL36B, RBD2,
VMA11, YPL229W, RPL1A, SAR1, NIP7, UIP4, RTC6, DAP1, SET6, PEP4, ATG5, PPT2, POC4, RPL33A, YPL142C, ODC1, SPC29, CAR1, YPL108W, MGR2, EEB1, YPL088W, RPL21B, YPL071C, HTC1,
GRX5, LEE1, OAZ1, SGF11, ELC1, MRX11, MRPS16, YPR015C, DSS4, ATP20, YOP1, ERV2, IRC16, RPL43A, YPR044C, MCM16, YPR050C, MAK3, NHP6A, YPR053C, FCY1, YPR063C, ISA2, AIM2, BOL3,
YAL045C, GCV3, CYC3, POP5, SNC1, LDS1, FUN14, UIP3, MIX23, SFT2, SCS22, MRP21, RPL23A, YBL070C, PRX1, IAI11, PRE7, LSM2, POP8, HTA2, HTB2, HHF1, GRX7, CPP1, RPS11B,
YBR062C, NRG2, ALG14, ECM8, SLM4, UBC4, YJL068C, YJL064W, LOG1, LOH1, MAD2, ECM19, YCL074W, YER087C-A

Microarray analysis - WT vs TF Deletion (indirect evidence; Reimand 2010, PMID 20385592). Strain BY4741; S288C; R1158. Condition: Standard YPD conditions Dataset ewxtracted from The Longhorn Array Database (LAD). Transcription factor gene deletion. Genes positively regulated (739):
GRS1, CCZ1, MAK5, SUP45, AMN1, EXO5, MSI1, BEM1, MCM7, KTR3, YBR220C, MCX1, AAG1, ERT1, HIS7, SSH1, APM3, EMC1, NFS1, YCR013C, CWH43, RRT12, YCR049C, ARE1, YCR050C,
PWP2, PAT1, ABP1, CDC39, AAD3, YPD1, BRE4, SSB1, YDL228C, GCS1, VMA1, GLT1, NRP1, COP1, CCT4, RPO21, PPH21, YDL096C, PMT1, SUB2, SYO1, NAT1, YDL038C, BSC1, SOK1,
SNQ2, KRS1, ENA2, PDC2, RLI1, TRS85, VBA4, KIN1, YCF1, SND1, YDR187C, MSC2, UME6, GCD6, TCP1, UPC2, HEM1, LYS4, SEC26, YDR239C, BUD26, AKR1, HEL2, RNH202, SRP101,
SSD1, CFT1, RSC3, UTP4, MSN5, YDR338C, YDR340W, YDR341C, HXT7, HXT6, HXT3, SVF1, PAL1, SBE2, EFT2, GPI19, PSP1, HAT2, GLY1, YEL045C, GDA1, RAD23, SPF1, EDC3, GCD11,
ARB1, TPA1, FCY22, RNR1, MET6, KAP123, TMN3, YCK3, DSE1, RSP5, GDI1, UBP5, PAB1, DNF1, BRR2, TMT1, YRF1-2, YFL068W, YFL067W, YFL066C, YFL064C, EMP47, FRS2, YFL006W, VTC2,
GCN20, IOC3, CDC14, RET2, GUS1, YGL239C, CSE1, ADE57, YGL176C, SEC27, PRP43, TAF6, OLE1, YGL041C, STT3, PUF4, LEU1, PMA1, BUD9, YGR054W, YGR079W, UTP22, VAS1, NOP7, YGR117C,
PPT1, SKN1, ENP2, CYS4, CHO2, YGR160W, TIF4631, GTR2, TRS65, PSD2, YGR176W, ATF2, TYS1, YGR190C, PMT6, ADE3, ZPR1, CRM1, YHB1, PFK1, SDA1, TNA1, APL6, MES1, YRF1-3,
YHL050C, YHL049C, EFM1, GUT1, NPR3, ERG11, DED81, YHR020W, RPN1, DAP2, ERC1, NCP1, SSZ1, TRM5, QNS1, GGA2, YCK1, YHR145C, SKG6, PRP8, NMD3, ERG9, RIX1, MNL1, SCH9,
FLO5, YHR213W, YHR217C, YHR218W, YHR219W, UBP7, ASG1, NUP159, KTR7, THS1, RPN2, SYG1, SSM4, BAR1, MNT3, MGA2, YJL225C, ACO2, SET2, URA2, CCT7, GSH1, CCT3, CCT8, AVT1,
MRX12, ILV3, RBH2, URB2, TAH11, KCH1, CCT5, TOR1, VPS70, MNS1, NMD5, MET5, PMT4, HMS2, DAN4, GRC3, GPI13, FRA1, SSA2, DPS1, PSR1, DRS1, DNM1, NOC3, ADE16,
RSC58, SMF3, MLH2, PDC1, YLR046C, FRE8, MNL2, FRS1, PET309, MEF1, RGR1, EMP70, IOC2, KIN2, CHA4, REA1, HOG1, CFT2, CLF1, DIP2, NHA1, DPH6, YLR152C, ACS2, SEC10,
TOS4, SKG3, MDL1, ATG26, NOP56, HRD3, FRE1, CDC123, UTP13, BUR2, ECM22, RCK2, YEF3, MCM5, YSH1, YLR278C, STT4, BUD6, MMS22, SFH1, NMA1, NUP2, FKS1, YLR345W, KAP95,
BUD8, DCR2, MDM30, VID22, IKI3, VAC14, STE23, VPS33, AFG2, DUS3, SFP1, UTP21, VIP1, INA1, CDC73, URA4, SPP382, MAG2, CRN1, CNA1, VMA6, FPR4, LEU3, SST2, PDP3,
YLR462W, YLR463C, YLR464W, YLR465C, YRF1-4, YRF1-5, YML133C, ERO1, RSC9, ERG13, NAB6, UTP14, ALO1, YML082W, HMG1, TCB3, NTE1, CMP2, RSE1, PRP39, AMD1, NDC1, SPT5, YML003W, PLB2,
HXT2, CLU1, SEC59, YMR027W, ARP9, MSN2, ERB1, STV1, FET3, NAM7, VBA1, UTP15, MUB1, ILV2, MYO5, ASI1, STO1, POM152, RRB1, MLH1, CEP3, EAR1, DDR48, YMR173W-A, ECM5,
RTP1, HSC82, GYL1, CLN1, PFK2, ERG12, DML1, EFR3, GAS3, SKY1, GUA1, TRS130, ERG8, UBP8, RRP5, PEP5, RNA1, BCH1, FAA4, RKR1, TRM732, TPS3, RSN1, FCP1, ATR2,
NGL2, DSS1, HAS1, YMR290W-A, ADE4, ATM1, YME2, GAS1, PSE1, NIP1, YMR317W, FET4, YRF1-6, YNL338W, PEX6, EGT2, VNX1, PHA2, EMW1, CLA4, MID1, SEC21, CAF120, SEC2, LYP1,
PDR17, POL2, DSL1, FOL1, TEX1, MPA43, CRS1, SLA2, ZWF1, NAR1, KEX2, POP1, ALG9, RAP1, VID27, SSB2, WHI3, SRP1, IPI3, SKO1, PGA1, YNL140C, THO2, KRE33, FAR11,
SPC98, NMA111, DCP2, DBP2, LEU4, AVT4, YNL095C, TCB2, MKT1, MKS1, LAT1, FKH2, SUN4, YDJ1, ARP5, MSG5, SFB2, ALG11, BCL1, FAP1, ARK1, PUB1, HEF3, MRP7, HRB1,
LRO1, URK1, PHO91, ACC1, SEC12, BUD17, ABZ1, DBP6, AGA1, PET494, BRE5, POP2, HOL1, FRE4, YNR065C, DSE4, ENB1, FRE7, ARG8, ALR1, TRM13, TRM11, SMF1, MCH4, PAP2,
WSC3, NDJ1, ITR2, PKH2, SDD3, WRS1, MSH2, DUF1, IRA2, MDM20, YOL075C, HST1, RTG1, APM4, GPD2, ARG1, YOL057W, GAL11, PSK2, SIL1, MDM38, LAG2, DIS3, TAT2, HRD1,
SIN3, RRP6, ALG6, SLG1, AUS1, RTS1, STI1, EXO1, SHE4, HIR2, WHI2, DBP5, RAT1, ETT1, LPL1, MSA1, ALG8, VAM10, GYP1, SGO1, UFE1, TGL5, LPX1, TCB1, YVC1,
PTC5, CMR2, RTC5, SPP2, GAC1, DCI1, SER1, BFR1, DED1, NOC2, RET1, RFC1, HER1, MKK1, ABP140, PUS7, SEC63, TRE2, GCD1, PAC1, VPH1, YTM1, YOR296W, BUD7, RAX1,
SNU66, NOP58, LDB19, FRT1, YOR325W, MYO2, MIP1, ALA1, TEA1, RPA190, TYE7, REV1, MNE1, MSC6, GDS1, VTS1, PRT1, MRS6, NDD1, ATF1, AMF1, ERR1, YRF1-7, PAU22, HSP32,
CLN2, HSP82, NEW1, BMS1, SRP72, RKM1, TYW1, HRR25, AFT2, MIY2, NAB3, MRN1, RTT10, TRE1, SPT14, MEX67, CDC60, GIP3, NAN1, KAP120, BEM3, SSE1, SYH1, ELP4, NOG1,
GLR1, RLM1, BRO1, SEN54, MOT1, GCR1, TIM50, VPS16, YPL044C, NOP4, SSN3, PMA2, SVL3, TRM44, MET12, RAD1, SWI1, RRP12, NCR1, PDH1, YPR002C-A, RPA135, YME1, NTO1, HTS1,
PUF2, SMK1, SEC8, TKL1, YPR123C, KRE6, PTA1, PMT2, CCR4, RFA1, YAR062W, YBL113C, YBL112C, YBL111C, YBL077W, ILS1, SHP1, PIN4, HEK2, NCL1, SLA1, UTP20, MNN2, YPK3, TAT1,
PFF1, YBR075W, TOK1, SCP160, NUP82, MTR4, GYP6, KAR2, YAR009C, YBR219C, YDR034C-C, YDR098C-A, YDR170W-A, YDR210C-C, YDR210W-A, YDR316W-A, YDR365W-B, YDR365W-A, YER138C, YER137C-A, YER159C-A, YGR038C-A, YAR010C, YGR161C-C, YIL080W,
YJR027W, YJR028W, YJR026W, LYS21, YLR035C-A, YLR157C-A, YLR227W-A, YLR256W-A, YLR410W-A, YML040W, YMR045C, YNL284C-A, YNL054W-A, YOL103W-B, YOR142W-B, YOR142W-A, YOR192C-A, YOR343W-B, YOR343W-A, YPL257W-A, YPL257W-B, YBL005W-A, YBR012W-A, YBL101W-A, YCL020W,
YDR261W-A, YFL002W-B, YGR161W-A, YGR161W-B, YHR214C-B, YHR214C-C, YJR029W, YLR410W-B, YML045W-A, YMR046C, YMR050C, YOR192C-B, YPR158W-B, YAL069W

Systematic name: YGR063C
Product: transcription elongation factor SPT4
